Signed pathway graph from NCI-PID. Organism: Homo sapiens.

- VEGFR3/VEGFD/Collagen/alpha1/beta1 Integrin is a complex of Collagen/alpha1/beta1 Integrin, VEGFR3/VEGFD
- VEGFR3/VEGFD/Collagen/alpha1/beta1 Integrin promotes (+) cell migration (process)
- VEGFR3/Collagen/alpha1/beta1 Integrin is a complex of Collagen/alpha1/beta1 Integrin, FLT4
- VEGFR3/Collagen/alpha1/beta1 Integrin promotes (+) cell migration (process)
- VEGFR3/Collagen/alpha2/beta1 Integrin is a complex of Collagen/alpha2/beta1 Integrin, FLT4
- VEGFR3/Collagen/alpha2/beta1 Integrin promotes (+) cell migration (process)
- VEGFR3/VEGFD/Collagen/alpha2/beta1 Integrin is a complex of Collagen/alpha2/beta1 Integrin, VEGFR3/VEGFD
- VEGFR3/VEGFD/Collagen/alpha2/beta1 Integrin promotes (+) cell migration (process)
- VEGFR3/VEGFD/Fibronectin/alpha4/beta1 Integrin is a complex of Fibronectin/alpha4/beta1 Integrin, VEGFR3/VEGFD
- VEGFR3/VEGFD/Fibronectin/alpha4/beta1 Integrin promotes (+) cell migration (process)
- VEGFR3/Fibronectin/alpha4/beta1 Integrin is a complex of Fibronectin/alpha4/beta1 Integrin, FLT4
- VEGFR3/Fibronectin/alpha4/beta1 Integrin promotes (+) cell migration (process)
- VEGFR3/Fibronectin/alpha5/beta1 Integrin is a complex of Fibronectin/alpha5/beta1 Integrin, FLT4
- VEGFR3/Fibronectin/alpha5/beta1 Integrin promotes (+) cell migration (process)
- VEGFR3/VEGFD/Fibronectin/alpha5/beta1 Integrin is a complex of Fibronectin/alpha5/beta1 Integrin, VEGFR3/VEGFD
- VEGFR3/VEGFD/Fibronectin/alpha5/beta1 Integrin promotes (+) cell migration (process)
- ERK1-2 activates or gives rise to (+) ERK1-2-active
- JNK cascade promotes (+) cell survival (process)
- VEGFR3/VEGFC-D is a complex of VEGFC-D, FLT4
- VEGFR3/VEGFC-D activates or gives rise to (+) SHC/GRB2/SOS1; PKC; PI3K
- VEGFR3/VEGFC-D promotes (+) lymphangiogenesis (process); vasculogenesis (process)
- VEGFR3/VEGFC-D/Crk is a complex of CRK, VEGFR3/VEGFC-D
- VEGFR3/VEGFC-D/Crk activates or gives rise to (+) MAP2K4
- MAP2K4 promotes (+) cell survival (process)
- PKC activates or gives rise to (+) ERK1-2-active
- SHC/GRB2/SOS1 activates or gives rise to (+) PI3K; ERK1-2-active; SHC/GRB2/SOS1
- SHC/GRB2/SOS1 suppresses (-) DNA mediated transformation (process)
- ERK1-2-active activates or gives rise to (+) RPS6KA1
- ERK1-2-active promotes (+) cell proliferation (process)
- RPS6KA1 activates or gives rise to (+) CREB1
- PI3K activates or gives rise to (+) AKT1
- p38alpha-beta-active activates or gives rise to (+) CREB1

Genes (10): AKT1, CREB1, CRK, FLT4, GRB2, MAP2K4, PRRT2, RPS6KA1, SOS1, VEGFD

Pathway: VEGFR3 signaling in lymphatic endothelium